Metabolic pathways regulating the development and non-genomic heritable traits of germ cells
Metabolic pathways regulating the development and non-genomic heritable traits of germ cells. Yasuhisa MATSUI, et al. J Reprod Dev. 2022 Apr;68(2):96-103. PMC8979796, F4

Detailed schema of fatty acid oxidation (A) and folate/methionine cycle (B). Metabolic enzymes and molecules with regulatory functions in germ cells are highlighted by outlined characters with a gray background and bold characters, respectively. AMPK, AMP-activated protein kinase; AICAR, 5-aminoimidazole-4-carboxamide-1-β-d-ribofuranoside; CPT, carnitine palmitoyltransferase; DHF, dihydrofolate; THF, tetrahydrofolate; DMG, dimethylglycine; SAM, S-adenosyl methionine; SAH, S-adenosyl homocysteine; SHMT, serine hydroxymethyltransferase; MTHFR, methylene tetrahydrofolate reductase; SGOC, serine-glycine-one carbon pathway.

Text mining of the figure suggests these Homo sapiens genes: SHMT2, SHMT1, MTHFR
